Drug: Almitrine mesylate (USAN)
KEGG drug D02822
Also called: Vectarion (TN)

Properties
  Formula: C26H29F2N7. (CH4SO3)2
  Exact mass: 669.2215
  Mol weight: 669.77

Efficacy
  Respiratory stimulant

Classification
  Anatomical Therapeutic Chemical (ATC) classification > R RESPIRATORY SYSTEM > R07 OTHER RESPIRATORY SYSTEM PRODUCTS > R07A OTHER RESPIRATORY SYSTEM PRODUCTS > R07AB Respiratory stimulants > R07AB07 Almitrine

Comment
  ATC code: R07AB07
  Chemical structure group: DG01120

Cross-references
  CAS: 29608-49-9
  PubChem: 17396979
  LigandBox: D02822
  NIKKAJI: J290.285K
